MNXR133481: aldose reductase

Reaction: NADH + D-erythrose = D-Erythrol + NAD(+)
Not balanced or not checked.
Compounds:
- NADH (MNXM10; chebi:57945), C21H27N7O14P2, charge -2, SMILES NC(=O)C1=CN([C@@H]2O[C@H](COP(=O)([O-])OP(=O)([O-])OC[C@H]3O[C@@H](N4C=NC5=C4N=CN=C5N)[C@H](O)[C@@H]3O)[C@@H](O)[C@H]2O)C=CC1
- D-erythrose (MNXM737002; chebi:27904), C4H8O4, charge 0, SMILES O=C[C@H](O)[C@H](O)CO
- D-Erythrol (MNXM167551; sabiorkM:22916)
- NAD(+) (MNXM8; chebi:57540), C21H26N7O14P2, charge -1, SMILES NC(=O)C1=CC=C[N+]([C@@H]2O[C@H](COP(=O)([O-])OP(=O)([O-])OC[C@H]3O[C@@H](N4C=NC5=C4N=CN=C5N)[C@H](O)[C@@H]3O)[C@@H](O)[C@H]2O)=C1
EC numbers: 1.1.1.21 (aldose reductase)

The same reaction in each source database:
- SABIO-RK 7798: NADH + H+ + D-Erythrose = NAD+ + D-Erythrol
